Pathway: heme O biosynthesis
Organism: Rickettsia peacockii (strain Rustic)

Class: Porphyrin-containing compound metabolism

Sub-pathway: heme O from protoheme
Step 1 of 1: Protoheme IX farnesyltransferase, gene ctaB (RPR_06940), UniProt C4K2Q8, EC 2.5.1.141
  heme b + (2E,6E)-farnesyl diphosphate + H2O = Fe(II)-heme o + diphosphate [RHEA:28070]
  Location: Cell inner membrane; Multi-pass membrane protein
  Function: Converts heme B (protoheme IX) to heme O by substitution of the vinyl group on carbon 2 of heme B porphyrin ring with a hydroxyethyl farnesyl side group.
  Evidence for the pathway: by sequence model
